MNXR164502: reaction in the MetaNetX namespace

Reaction: a 3'-half-tRNA molecule with a 5'-OH end + a [pre-mRNA]-3'-adenosine-2',3'-cyclophosphate = an [RNA] containing adenosine
Not balanced or not checked.
Compounds:
- a 3'-half-tRNA molecule with a 5'-OH end (MNXM729271; metacycM:Pre-tRNA-3-prime-half-molecules), C5H8O7P*2, charge -1, SMILES [*]OP(=O)([O-])O[C@H]1[C@@H](O)[C@H]([*])O[C@@H]1CO
- a [pre-mRNA]-3'-adenosine-2',3'-cyclophosphate (MNXM744003; metacycM:Pre-mRNA-3-Adenosine-23-Cyclophosphate), C10H10N5O9P2*, charge -2, SMILES [*]OP(=O)([O-])OC[C@H]1O[C@@H](N2C=NC3=C(N)N=CN=C32)[C@@H]2OP(=O)([O-])O[C@@H]21
- an [RNA] containing adenosine (MNXM744032; metacycM:RNA-Containing-Adenosine), C15H18N5O16P3*3, charge -3, SMILES [*]OP(=O)([O-])OC[C@H]1O[C@@H](N2C=NC3=C(N)N=CN=C32)[C@H](O)[C@@H]1OP(=O)([O-])OC[C@H]1O[C@@H]([*])[C@H](O)[C@@H]1OP(=O)([O-])O[*]

The same reaction in each source database:
- MetaCyc RXN-19930: an [RNA] containing adenosine => an [RNA]-3'-adenosine-2',3'-cyclophosphate + a 5'-hydroxy-ribonucleotide-3'-[RNA]
